Target: ACTG1
Organism: Homo sapiens
Identifier: P63261
Protein name: Actin, cytoplasmic 2

Regulation collected from pathway and interaction resources:
- GSN (Gelsolin) activates ACTG1 [HPRD, SPIKE; PMID 11733011, 7849017, 15526166]
- E2F1 (Transcription factor E2F1) activates ACTG1 [ACSN, SPIKE; PMID 15897325, 18319725]
- WASF1 (Actin-binding protein WASF1) activates ACTG1 [Cui2007, HINT, HPRD, Wang; PMID 10970852, 35271311]
- WASL (Actin nucleation-promoting factor WASL) activates ACTG1 [HINT, Lit-BM-17, Wang; PMID 22847007, 35271311]
- CHUK (Inhibitor of nuclear factor kappa-B kinase subunit alpha) acts on ACTG1 [PhosphoPoint, SPIKE; PMID 14743216]
- IKBKB (Inhibitor of nuclear factor kappa-B kinase subunit beta) acts on ACTG1 [PhosphoPoint, SPIKE; PMID 14743216]
- IKBKE (Inhibitor of nuclear factor kappa-B kinase subunit epsilon) acts on ACTG1 [PhosphoPoint, SPIKE; PMID 14743216]
- IQGAP1 (Ras GTPase-activating-like protein IQGAP1) activates ACTG1 [SPIKE, Wang; PMID 9368021]
- MAP3K1 (Mitogen-activated protein kinase kinase kinase 1) acts on ACTG1 [PhosphoPoint, SPIKE; PMID 14743216]
- MAP3K14 (Mitogen-activated protein kinase kinase kinase 14) acts on ACTG1 [PhosphoPoint, SPIKE; PMID 14743216]
- MAP3K3 (Mitogen-activated protein kinase kinase kinase 3) acts on ACTG1 [PhosphoPoint, SPIKE; PMID 14743216]
- MAP3K7 (Mitogen-activated protein kinase kinase kinase 7) acts on ACTG1 [PhosphoPoint, SPIKE; PMID 14743216]
- PTPN6 (Tyrosine-protein phosphatase non-receptor type 6) inhibits ACTG1 [SIGNOR; PMID 12646642]
- RIPK1 (Receptor-interacting serine/threonine-protein kinase 1) acts on ACTG1 [PhosphoPoint, SPIKE; PMID 14743216]
- RIPK2 (Receptor-interacting serine/threonine-protein kinase 2) acts on ACTG1 [PhosphoPoint, SPIKE; PMID 14743216]
- RIPK3 (Receptor-interacting serine/threonine-protein kinase 3) acts on ACTG1 [PhosphoPoint, SPIKE; PMID 14743216]
- Signalling regulators without a cited paper, each activates ACTG1: ACTN1+TLN1+VCL, ACTN1+TLN2+VCL, ACTN4+TLN1+VCL, ACTN4+TLN2+VCL, ACTR2+ACTR3+ARPC1A+ARPC1B+ARPC2+ARPC3+ARPC4+ARPC5+ARPC5L, TLN1+VCL, TLN2+VCL [KEGG-MEDICUS]; AFDN, BAIAP2, MYL10, MYL11, MYL12A, MYL12B, MYL2, MYL5, MYL7, MYL9, PRKCA, PRKCB, PRKCD, PRKCE, PRKCG, PRKCH, PRKCQ, RHOA, WAS [Wang]; PFN1 [Cui2007, KEGG-MEDICUS, Wang]; WASF2, WASF3 [Cui2007, Wang]
- E2F4 (Transcription factor E2F4) induces transcription of ACTG1 [DoRothEA-A, HTRIdb, PAZAR, RegNetwork, TRED, DoRothEA confidence A; PMID 17531812]
- JUN (Transcription factor Jun) induces transcription of ACTG1 [NTNU.Curated; PMID 16565071]
- MYC (Myc proto-oncogene protein) induces transcription of ACTG1 [DoRothEA-A, HTRI, HTRIdb, RegNetwork, TRED, DoRothEA confidence A; PMID 12695333]
- Transcription factors without a cited paper, each regulates transcription of ACTG1: ELK1 [ReMap, RegNetwork, TRED, DoRothEA confidence B]
- hsa-miR-10a-5p targets the mRNA of ACTG1 [miRTarBase; PMID 28383561]
- Small molecules without a cited paper, each acts on ACTG1: 5978 [CancerDrugsDB]
- Dephosphorylation at Tyr218 by PTPN6 [SIGNOR; PMID 12646642]
- Phosphorylation at Tyr218 by PTPN6 [SIGNOR; PMID 12646642]
- Binding partners, no direction known: ACTB [HINT, HPRD, HuRI, InnateDB, IntAct, SPIKE; PMID 25910212, 16189514, 25416956, 21516116, 29892012, 30886144, 31515488, 32296183]; ACTG1 [HINT, HPRD, IntAct; PMID 25910212, 27324845, 30270174, 36790143, 16189514, 21516116, 25416956]; ACTN1 [Cui2007, Wang]; ANXA5 [HPRD, SPIKE; PMID 10903505, 16189514]; ATF7IP [HPRD, SPIKE; PMID 15231748]; CAP1 [HINT, HPRD, Lit-BM-17; PMID 35271311, 8761950, 11950878]; CAP2 [HINT, HPRD, HuRI, InnateDB, IntAct; PMID 25910212, 35271311, 8761950, 25416956, 32296183]; CFL1 [HINT, HPRD, HuRI, InnateDB, IntAct, SPIKE, Wang; PMID 35271311, 16189514, 25416956, 32296183, 16713569]; CFL2 [HINT, HPRD, HuRI, InnateDB, IntAct, SPIKE, Wang; PMID 25910212, 35271311, 16189514, 25416956, 32296183]; DSTN [HPRD, HuRI, InnateDB, IntAct, SPIKE; PMID 8399167, 25416956, 16189514, 32296183]; EHHADH [InnateDB, IntAct; PMID 25416956, 31515488]; EIF6 [HPRD, SPIKE; PMID 16169070]; IKBKG [HINT, SPIKE; PMID 14743216, 30561431]; LGALS13 [HPRD, InnateDB; PMID 15009185]; MLH1 [IntAct, Lit-BM-17; PMID 20706999]; NDRG1 [HPRD, SPIKE; PMID 17220478]; NTAQ1 [HuRI, InnateDB, IntAct; PMID 25416956, 31515488, 32296183]; PFN2 [HINT, HPRD, SPIKE, Wang; PMID 35271311, 16169070]; PRSS23 [HPRD, SPIKE; PMID 16169070]; PTPRO [HPRD, SPIKE; PMID 16169070]; SH3GL2 [HPRD, SPIKE; PMID 16169070, 16713569]; ST3GAL3 [HPRD, SPIKE; PMID 16169070]; TLN1 [Cui2007, Wang]; TMSB4X [BioGRID, HINT, HPRD, Lit-BM-17, Wang; PMID 15163409, 8617195, 10848969, 8630056, 9153421]; TMSB4Y [HPRD, Wang; PMID 8416954]; TRAF2 [HINT, IntAct, Lit-BM-17, SPIKE; PMID 14743216, 30561431, 25241761]; VASP [HINT, HPRD, Wang; PMID 12372613, 35271311]; VCL [HINT, SPIKE, Wang; PMID 15163412, 26496610, 16189514]

Intercellular roles and location: ecm, extracellular, intracellular